Malonyl-CoA biosynthesis in Streptococcus pneumoniae (strain ATCC 700669 / Spain 23F-1)

Class: Lipid metabolism

Sub-pathway: malonyl-CoA from acetyl-CoA
Step 1 of 1: Acetyl-coenzyme A carboxylase carboxyl transferase subunit alpha, gene accA (SPN23F04020), UniProt B8ZLJ3, EC 2.1.3.15
  N(6)-carboxybiotinyl-L-lysyl-[protein] + acetyl-CoA = N(6)-biotinyl-L-lysyl-[protein] + malonyl-CoA [RHEA:54728]
  Location: Cytoplasm
  Function: Component of the acetyl coenzyme A carboxylase (ACC) complex. First, biotin carboxylase catalyzes the carboxylation of biotin on its carrier protein (BCCP) and then the CO(2) group is transferred by the carboxyltransferase to acetyl-CoA to form malonyl-CoA.
  Evidence for the pathway: by sequence model
